Data on one enzyme class from the literature (BRENDA) (part 34 of 36)
Reaction: 2 superoxide + 2 H+ = O2 + H2O2

Enzyme: EC 1.15.1.1: superoxide dismutase.
Names used:
- the enzyme belongs to the superoxide dismutase family of important antioxidant metalloenzymes that catalyze superoxide radicals from cellular oxidative metabolism into hydrogen peroxideand molecular oxygen; Cristaria plicata [Xu 2010]
- AhSOD; Amaranthus hypochondriacus [Montero-Moran 2015]
- alr2938 (locus name); Nostoc sp. PCC 7120 = FACHB-418 [Wang 2016a]
- AmSOD; Avicennia marina [Zeinali 2017]
- APE0743; Aeropyrum pernix [Lee 2011]
- ApMn-SOD1; Alvinella pompejana [Zeinali 2015]
- ApMn-SOD2; Alvinella pompejana [Zeinali 2015]
- ASAC_0498 (locus name); Acidilobus saccharovorans [Slutskaya 2012]
- Ca-Cu,Zn SOD; Curcuma aromatica [Kumar 2014]
- cambialistic superoxide dismutase; Aeropyrum pernix [Nakamura 2011]
- Cg-EcSOD; Crassostrea gigas [Zeinali 2015]
- chloroplastic Fe-SOD; Ulva linza [Zeinali 2015]
- Cj-Cu, Zn SOD; Caragana jubata [Kumar 2016]
- cMn-SOD; Penaeus vannamei [Zeinali 2015]
- cMnSOD; Bythograea thermydron, Cyanagraea praedator, Segonzacia mesatlantica [Marchand 2009]
- cold-active superoxide dismutase; Aspergillus glaucus [Abrashev 2016]
- copper, zinc superoxide dismutase; Homo sapiens, Talaromyces marneffei [Roberts 2007, Thirach 2007]
- copper-zinc superoxide dismutase; Rattus norvegicus, Cenchrus americanus, Coxiella burnetii [Smyth 2007, Mahanty 2012, Brennan 2015]
- copper/zinc superoxide dismutase; Argopecten irradians, Sonneratia alba [Bao 2009, Yang 2015]
- copper/zinc-superoxide dismutase; Spirometra erinaceieuropaei [Li 2010b]
- CpSOD; Cristaria plicata [Xu 2010]
- CSD1; Arabidopsis thaliana [Wang 2016a]
- CSD2; Arabidopsis thaliana [Wang 2016a]
- CtSOD; Thermochaetoides thermophila [Zhang 2011]
- Cu, Zn SOD; Talaromyces marneffei [Thirach 2007]
- Cu, Zn superoxide dismutase; Caragana jubata [Kumar 2016]
- Cu, Zn-superoxide dismutase; Thermochaetoides thermophila, Mus musculus [Zhang 2011, Lukas 2014]
- Cu, ZnSOD; Thermochaetoides thermophila [Zhang 2011]
- Cu,Zn superoxide dismutase; Homo sapiens, Thermochaetoides thermophila, Curcuma aromatica [Rumfeldt 2009, Wakadkar 2010, Kumar 2014]
- Cu,Zn-SOD; Bombyx mori, Hyphantria cunea, Thermoascus aurantiacus, Scedosporium apiospermum, Bos taurus, Leptopilina boulardi, Leptopilina heterotoma [Yamamoto 2007, Shijin 2007, Lima 2007, Zhan 2009, Colinet 2011]
- Cu,Zn-superoxide dismutase; Scedosporium apiospermum, Bos taurus, Rattus norvegicus [Lima 2007, Zhan 2009, Inarrea 2011]
- Cu,ZnSOD; Burkholderia cenocepacia, Thermochaetoides thermophila [Keith 2007, Wakadkar 2010]
- Cu-Zn SOD; Rattus norvegicus, Curcuma longa [Smyth 2007, Kochhar 2008]
- Cu-Zn superoxide dismutase; Rattus norvegicus, Mus musculus [Secondo 2008, Trubiani 2007]
- Cu-Zn-SOD; Debaryomyces hansenii [Zeinali 2015]
- Cu/Zn SOD; Kluyveromyces marxianus, Gallus gallus, Withania somnifera, Sardinella aurita, Piper betle [Nedeva 2009, Wawrzykowski 2011, Madanala 2011, Ben Khaled 2014, Liu 2015]
- Cu/Zn superoxide dismutase; Epinephelus malabaricus, Kluyveromyces marxianus, Deschampsia antarctica, Homo sapiens, Withania somnifera, Meretrix meretrix, Jatropha curcas, Amaranthus hypochondriacus, Sardinella aurita, Coxiella burnetii, Aspergillus glaucus, Piper betle [Ken 2003a, Raimondi 2008, Sanchez-Venegas 2009, Nedeva 2009, Gazdag 2010, Madanala 2011, Gao 2012, Chao 2013, Rojas-Contreras 2015, Montero-Moran 2015, Ben Khaled 2014, Brennan 2015, Abrashev 2016, Liu 2015]
- Cu/Zn superoxide dismutase 1; Homo sapiens [Park 2008]
- Cu/Zn-SOD; Bos taurus, Kluyveromyces marxianus, Humicola lutea, Aspergillus niger, Pinctada fucata, Meretrix meretrix, Jatropha curcas, Zea mays, Rattus norvegicus, Arabidopsis thaliana, Nicotiana plumbaginifolia, Mytilus edulis, Crassostrea gigas, Haliotis discus discus, Sparus aurata, Schwanniomyces vanrijiae var. vanrijiae, Lampanyctus crocodilus, Xiphias gladius [Deitrich 2007, Raimondi 2008, Krumova 2008, Dolashki 2008, Anju 2013, Gao 2012, Chao 2013, Wang 2016a, Zeinali 2015]
- Cu/Zn-SODI; Aspergillus glaucus [Abrashev 2016]
- Cu/Zn-SODII; Aspergillus glaucus [Abrashev 2016]
- Cu/Zn-superoxide dismutase; Humicola lutea, Aspergillus niger, Beauveria bassiana, Pinctada fucata, Avicennia marina [Krumova 2008, Dolashki 2008, Xie 2010, Anju 2013, Zeinali 2017]
- Cu/ZnSOD; Amaranthus hypochondriacus, Coxiella burnetii, Oplegnathus fasciatus [Montero-Moran 2015, Brennan 2015, Umasuthan 2014]
- CuZn superoxide dismutase; Haliotis diversicolor supertexta [Zhang 2008]
- CuZn superoxide dismutase 1; Mus musculus [Donate 2008]
- CuZn-SOD; Homo sapiens, Haliotis diversicolor supertexta, Spirometra erinaceieuropaei, Pisum sativum [Broeyer 2008, Zhang 2008, Li 2010b, Tuteja 2015]
- CuZn-superoxide dismutase; Sus scrofa, Pisum sativum [Wu 2010, Tuteja 2015]
- CuZnSOD; Cristaria plicata, Bambusa oldhamii, Cenchrus americanus [Xu 2010, Wu 2011, Mahanty 2012]
- cytMnSOD; Penaeus japonicus [Lin 2009b]
- cytoplasmic manganese SOD; Penaeus vannamei [Zeinali 2015]
- cytosolic Cu/Zn superoxide dismutase; Oplegnathus fasciatus [Umasuthan 2014]
- cytosolic Cu/Zn-SOD; Bruguiera gymnorhiza [Zeinali 2015]
- cytosolic manganese superoxide dismutase; Penaeus japonicus [Lin 2009b]
- DaSOD; Deschampsia antarctica [Rojas-Contreras 2015]
- dhsod-1; Debaryomyces hansenii [Zeinali 2015]
- EC-SOD; Oryctolagus cuniculus, Mus musculus, Homo sapiens [Braesen 2007, Gao 2008, Shrestha 2016]
- EC-SOD (extracellular superoxide dismutase); Homo sapiens [Marklund 1984, He 2002]
- ecCuZnSOD; Cherax quadricarinatus [Gu 2014]
- ECSOD; Homo sapiens, Argopecten irradians, Mus musculus [Kinnula 2006, Bao 2009, Call 2017]
- ElFe-SOD; Ulva linza [Zeinali 2015]
- ElSOD; Ulva linza [Zeinali 2015]
- erythrocyte superoxide dismutase; Homo sapiens [Rasheed 2014]
- eSOD; Homo sapiens [Rasheed 2014]
- extracellular copper-zinc superoxide dismutase; Cherax quadricarinatus [Gu 2014]
- extracellular CuZnSOD; Argopecten irradians [Bao 2009]
- extracellular SOD; Crassostrea gigas [Zeinali 2015]
- extracellular superoxide dismutase; Mus musculus, Homo sapiens [Gao 2008, Call 2017, Shrestha 2016]
- Fe-SOD; Sulfolobus acidocaldarius, Saccharolobus solfataricus, Cryptosporidium parvum, Acidilobus saccharovorans, Jatropha curcas, Burkholderia pseudomallei, Glycine max, Arabidopsis thaliana, Pseudomonas putida, Rhodobacter capsulatus, Nostoc sp. PCC 7120 = FACHB-418, Nicotiana plumbaginifolia, Leishmania amazonensis, Leishmania peruviana, Photobacterium leiognathi, Lingulodinium polyedra, Sonneratia alba, Nodularia sp. (in: Bacteria), Ulva linza [Klenk 1993, Dello Russo 1997, Kang 2008, Slutskaya 2012, Ou-Yang 2013, Cho 2012, Wang 2016a, Longoni 2014, Zeinali 2015]
- Fe-SOD_ASAC; Acidilobus saccharovorans [Slutskaya 2012]
- Fe-SODe; Leishmania amazonensis, Leishmania peruviana [Longoni 2014]
- Fe-superoxide dismutase; Sulfolobus acidocaldarius [Kardinahl 1996]
- Fe-type SOD; Sulfolobus acidocaldarius [Klenk 1993]
- Fe/Mn-SOD; Pseudoalteromonas sp. ANT506 [Wang 2016b]
- Fe/Mn-type SOD; Sulfolobus acidocaldarius [Klenk 1993]
- Fe/MnSOD; Methylobacillus sp. [Seo 2007]
- FeSOD; Crypthecodinium cohnii, Aliivibrio salmonicida, Fritillaria meleagris, Sonneratia alba [Dufernez 2008, Pedersen 2009, Jevremovic 2010, Wang 2013]
- GTNG_2884; Geobacillus thermodenitrificans [Li 2016a]
- hEC-SOD; Homo sapiens [Shrestha 2016]
- high isoelectric point superoxide dismutase; Populus trichocarpa [Wang 2016a]
- intracellular Cu-Zn superoxide dismutase; Cristaria plicata [Xu 2010]
- iron SOD; Panax ginseng [Li 2010a]
- iron SOD type; Rhodotorula mucilaginosa [Kan 2017]
- iron superoxide dismutase; Saccharolobus solfataricus, Aliivibrio salmonicida, Pseudoalteromonas haloplanktis, Methanosarcina barkeri, Jatropha curcas, Sonneratia alba [Dello Russo 1997, Pedersen 2009, Merlino 2008, Brioukhanov 2000, Ou-Yang 2013, Wang 2013]
- iron-containing superoxide dismutase; Methylobacillus sp., Crypthecodinium cohnii, Burkholderia pseudomallei [Seo 2007, Dufernez 2008, Cho 2012]
- iron-dependent superoxide dismutase; Acidilobus saccharovorans [Slutskaya 2012]
- iron-superoxide dismutase; Saccharolobus solfataricus, Cryptosporidium parvum, Leishmania amazonensis, Leishmania peruviana [Dello Russo 1997, Kang 2008, Longoni 2014]
- KmSod1p; Kluyveromyces marxianus [Raimondi 2008]
- LSOD; Lampanyctus crocodilus [Zeinali 2015]
- manganese superoxide dismutase; Homo sapiens, Citrullus lanatus, Providencia alcalifaciens, Caenorhabditis elegans, Allium sativum, Bythograea thermydron, Cyanagraea praedator, Segonzacia mesatlantica, Mus musculus, Danio rerio, Laternula elliptica, Thermoascus aurantiacus, Saccharomyces cerevisiae, Thermochaetoides thermophila, Escherichia coli, Miscanthus x giganteus, Thermus thermophilus [Zheng 2007, Rodriguez-Serrano 2007, Chen 2007, Trinh 2008, Sfaxi 2009, Marchand 2009, Yao 2009, Lin 2009a, Park 2009, Song 2009, Barnese 2010, Isarankura-Na-Ayudhya 2010, McAtee 2010, Haikarainen 2014, Smolik 2014, Azadmanesh 2017, Zeng 2015, Li 2016c]
- manganese-containing SOD; Geobacillus sp. EPT3 [Zhu 2014]
- manganese-containing superoxide dismutase; Deinococcus radiodurans, Bacillus cereus, Methylobacillus sp., Paralichthys olivaceus [Abreu 2008, Wang 2007, Seo 2007, Wang 2011]
- MgMnSOD1; Miscanthus x giganteus [Zeng 2015]
- MgMnSOD2; Miscanthus x giganteus [Zeng 2015]
- mitMn-SOD; Citrullus lanatus [Rodriguez-Serrano 2007]
- mitochondrial manganese superoxide dismutase; Penaeus japonicus, Cherax quadricarinatus [Lin 2009b, Gu 2014]

References:
[Marklund 1984] Marklund, S.L. Properties of extracellular superoxide dismutase from human lung (1984), Biochem. J., 220, 269-272.
[He 2002] He, H.J.; Yuan, Q.S.; Yang, G.Z.; Wu, X.F. High-level expression of human extracellular superoxide dismutase in Escherichia coli and insect cells (2002), Protein Expr. Purif., 24, 13-17.
[Ken 2003a] Ken, C.F.; Cheng, Y.F.; Chang, C.F.; Lin, C.T. Copper/zinc-superoxide dismutase from Epinephelus malabaricus cDNA and enzyme property (2003), J. Agric. Food Chem., 51, 5688-5694.
[Kinnula 2006] Kinnula, V.L.; Hodgson, U.A.; Lakari, E.K.; Tan, R.J.; Sormunen, R.T.; Soini, Y.M.; Kakko, S.J.; Laitinen, T.H.; Oury, T.D.; Paeaekkoe, P.K. Extracellular superoxide dismutase has a highly specific localization in idiopathic pulmonary fibrosis/usual interstitial pneumonia (2006), Histopathology, 49, 66-74.
[Keith 2007] Keith, K.E.; Valvano, M.A. Characterization of SodC, a periplasmic superoxide dismutase from Burkholderia cenocepacia (2007), Infect. Immun., 75, 2451-2460.
[Klenk 1993] Klenk, H.P.; Schleper, C.; Schwass, V.; Brudler, R. Nucleotide sequence, transcription and phylogeny of the gene encoding the superoxide dismutase of Sulfolobus acidocaldarius (1993), Biochim. Biophys. Acta, 1174, 95-98.
[Dello Russo 1997] Dello Russo, A.; Rullo, R.; Nitti, G.; Masullo, M.; Bocchini, V. Iron superoxide dismutase from the archaeon Sulfolobus solfataricus: average hydrophobicity and amino acid weight are involved in the adaptation of proteins to extreme environments (1997), Biochim. Biophys. Acta, 1343, 23-30.
[Deitrich 2007] Deitrich, C.L.; Raab, A.; Pioselli, B.; Thomas-Oates, J.E.; Feldmann, J. Chemical preparation of an isotopically enriched superoxide dismutase and its characterization as a standard for species-specific isotope dilution analysis (2007), Anal. Chem., 79, 8381-8390.
[Yamamoto 2007] Yamamoto, K.; Kimura, M.; Aso, Y.; Banno, Y.; Koga, K. Characterization of superoxide dismutase from the fall webworm, Hyphantria cunea: comparison of its properties to superoxide dismutase from the silkworm Bombyx mori (2007), Appl. Entomol. Zool., 42, 465-472.
[Raimondi 2008] Raimondi, S.; Uccelletti, D.; Matteuzzi, D.; Pagnoni, U.M.; Rossi, M.; Palleschi, C. Characterization of the superoxide dismutase SOD1 gene of Kluyveromyces marxianus L3 and improved production of SOD activity (2008), Appl. Microbiol. Biotechnol., 77, 1269-1277.
[Krumova 2008] Krumova, E.; Dolashki, A.; Pashova, S.; Dolashka-Angelova, P.; Stevanovic, S.; Hristova, R.; Stefanova, L.; Voelter, W.; Angelova, M. Unusual location and characterization of Cu/Zn-containing superoxide dismutase from filamentous fungus Humicola lutea (2008), Arch. Microbiol., 189, 121-130.
[Secondo 2008] Secondo, A.; De Mizio, M.; Zirpoli, L.; Santillo, M.; Mondola, P. The Cu-Zn superoxide dismutase (SOD1) inhibits ERK phosphorylation by muscarinic receptor modulation in rat pituitary GH3 cells (2008), Biochem. Biophys. Res. Commun., 376, 143-147.
[Zheng 2007] Zheng, J.; Domsic, J.F.; Cabelli, D.; McKenna, R.; Silverman, D.N. Structural and kinetic study of differences between human and Escherichia coli manganese superoxide dismutases (2007), Biochemistry, 46, 14830-14837.
[Abreu 2008] Abreu, I.A.; Hearn, A.; An, H.; Nick, H.S.; Silverman, D.N.; Cabelli, D.E. The kinetic mechanism of manganese-containing superoxide dismutase from Deinococcus radiodurans: a specialized enzyme for the elimination of high superoxide concentrations (2008), Biochemistry, 47, 2350-2356.
[Park 2008] Park, K.H.; Vincent, I. Presymptomatic biochemical changes in hindlimb muscle of G93A human Cu/Zn superoxide dismutase 1 transgenic mouse model of amyotrophic lateral sclerosis (2008), Biochim. Biophys. Acta, 1782, 462-468.
[Shijin 2007] Shijin, E.; Guo, F.; Liu, S.; Chen, J.; Wang, Y.; Li, D. Purification, characterization, and molecular cloning of a thermostable superoxide dismutase from Thermoascus aurantiacus (2007), Biosci. Biotechnol. Biochem., 71, 1090-1093.
[Donate 2008] Donate, F.; Juarez, J.C.; Burnett, M.E.; Manuia, M.M.; Guan, X.; Shaw, D.E.; Smith, E.L.; Timucin, C.; Braunstein, M.J.; Batuman, O.A.; Mazar, A.P. Identification of biomarkers for the antiangiogenic and antitumour activity of the superoxide dismutase 1 (SOD1) inhibitor tetrathiomolybdate (ATN-224) (2008), Br. J. Cancer, 98, 776-783.
[Broeyer 2008] Broeyer, F.J.; van Aken, B.E.; Suzuki, J.; Kemme, M.J.; Schoemaker, H.C.; Cohen, A.F.; Mizushima, Y.; Burggraaf, J. The pharmacokinetics and effects of a long-acting preparation of superoxide dismutase (PC-SOD) in man (2008), Br. J. Clin. Pharmacol., 65, 22-29.
[Trubiani 2007] Trubiani, G.; Al Chawaf, A.; Belsham, D.D.; Barsyte-Lovejoy, D.; Lovejoy, D.A. Teneurin carboxy (C)-terminal associated peptide-1 inhibits alkalosis-associated necrotic neuronal death by stimulating superoxide dismutase and catalase activity in immortalized mouse hypothalamic cells (2007), Brain Res., 1176, 27-36.
[Wang 2007] Wang, Y.; Wang, H.; Yang, C.H.; Wang, Q.; Mei, R. Two distinct manganese-containing superoxide dismutase genes in Bacillus cereus: their physiological characterizations and roles in surviving in wheat rhizosphere (2007), FEMS Microbiol. Lett., 272, 206-213.
[Smyth 2007] Smyth, R.; Munday, M.R.; York, M.J.; Clarke, C.J.; Dare, T.; Turton, J.A. Comprehensive characterization of serum clinical chemistry parameters and the identification of urinary superoxide dismutase in a carbon tetrachloride-induced model of hepatic fibrosis in the female Hanover Wistar rat (2007), Int. J. Exp. Pathol., 88, 361-376.
[Braesen 2007] Braesen, J.H.; Leppaenen, O.; Inkala, M.; Heikura, T.; Levin, M.; Ahrens, F.; Rutanen, J.; Pietsch, H.; Bergqvist, D.; Levonen, A.L.; Basu, S.; Zeller, T.; Kloeppel, G.; Laukkanen, M.O.; Ylae-Herttuala, S. Extracellular superoxide dismutase accelerates endothelial recovery and inhibits in-stent restenosis in stented atherosclerotic Watanabe heritable hyperlipidemic rabbit aorta (2007), J. Am. Coll. Cardiol., 50, 2249-2253.
[Gao 2008] Gao, F.; Koenitzer, J.R.; Tobolewski, J.M.; Jiang, D.; Liang, J.; Noble, P.W.; Oury, T.D. Extracellular superoxide dismutase inhibits inflammation by preventing oxidative fragmentation of hyaluronan (2008), J. Biol. Chem., 283, 6058-6066.
[Rodriguez-Serrano 2007] Rodriguez-Serrano, M.; Romero-Puertas, M.C.; Pastori, G.M.; Corpas, F.J.; Sandalio, L.M.; del Rio, L.A.; Palma, J.M. Peroxisomal membrane manganese superoxide dismutase: characterization of the isozyme from watermelon (Citrullus lanatus Schrad.) cotyledons (2007), J. Exp. Bot., 58, 2417-2427.
[Roberts 2007] Roberts, B.R.; Tainer, J.A.; Getzoff, E.D.; Malencik, D.A.; Anderson, S.R.; Bomben, V.C.; Meyers, K.R.; Karplus, P.A.; Beckman, J.S. Structural characterization of zinc-deficient human superoxide dismutase and implications for ALS (2007), J. Mol. Biol., 373, 877-890.
[Thirach 2007] Thirach, S.; Cooper, C.R.; Vanittanakom, P.; Vanittanakom, N. The copper, zinc superoxide dismutase gene of Penicillium marneffei: cloning, characterization, and differential expression during phase transition and macrophage infection (2007), Med. Mycol., 45, 409-417.
[Lima 2007] Lima, O.C.; Larcher, G.; Vandeputte, P.; Lebouil, A.; Chabasse, D.; Simoneau, P.; Bouchara, J.P. Molecular cloning and biochemical characterization of a Cu,Zn-superoxide dismutase from Scedosporium apiospermum (2007), Microbes Infect., 9, 558-565.
[Chen 2007] Chen, X.; Kodama, T.; Iida, T.; Honda, T. Demonstration and characterization of manganese superoxide dismutase of Providencia alcalifaciens (2007), Microbiol. Immunol., 51, 951-961.
[Zhang 2008] Zhang, K.; Wang, G.; Zou, Z.; Jia, X.; Wang, S.; Lin, P.; Chen, Y.; Zhang, Z.; Wang, Y. Cloning, characterization and TBT exposure response of CuZn superoxide dismutase from Haliotis diversicolor supertexta (2008), Mol. Biol. Rep., 36, 583-594.
[Seo 2007] Seo, S.N.; Lee, J.H.; Kim, Y.M. Characterization of an iron- and manganese-containing superoxide dismutase from Methylobacillus sp. strain SK1 DSM 8269 (2007), Mol. Cells, 23, 370-378.
[Dufernez 2008] Dufernez, F.; Derelle, E.; Noel, C.; Sanciu, G.; Mantini, C.; Dive, D.; Soyer-Gobillard, M.O.; Capron, M.; Pierce, R.J.; Wintjens, R.; Guillebault, D.; Viscogliosi, E. Molecular characterization of iron-containing superoxide dismutases in the heterotrophic dinoflagellate Crypthecodinium cohnii (2008), Protist, 159, 223-238.
[Dolashki 2008] Dolashki, A.; Abrashev, R.; Stevanovic, S.; Stefanova, L.; Ali, S.A.; Velkova, L.; Hristova, R.; Angelova, M.; Voelter, W.; Devreese, B.; Van Beeumen, J.; Dolashka-Angelova, P. Biochemical properties of Cu/Zn-superoxide dismutase from fungal strain Aspergillus niger 26 (2008), Spectrochim. Acta A. Mol. Biomol. Spectrosc., 71, 975-983.
[Trinh 2008] Trinh, C.H.; Hunter, T.; Stewart, E.E.; Phillips, S.E.; Hunter, G.J. Purification, crystallization and X-ray structures of the two manganese superoxide dismutases from Caenorhabditis elegans (2008), Acta Crystallogr. Sect. F, 64, 1110-1114.
[Pedersen 2009] Pedersen, H.L.; Willassen, N.P.; Leiros, I. The first structure of a cold-adapted superoxide dismutase (SOD): biochemical and structural characterization of iron SOD from Aliivibrio salmonicida (2009), Acta Crystallogr. Sect. F, 65, 84-92.
[Zhan 2009] Zhan, Z.J.; Zhou, Z.G.; Shan, W.G. Preparation and characterization of Cu,Zn-superoxide dismutase covalently modified by polyunsaturated fatty acids (2009), Biochemistry (Moscow), 74, 1266-1269.
[Sfaxi 2009] Sfaxi, I.H.; Ferraro, D.; Fasano, E.; Pani, G.; Limam, F.; Marzouki, M.N. Inhibitory effects of a manganese superoxide dismutase isolated from garlic (Allium sativum L.) on in vitro tumoral cell growth (2009), Biotechnol. Prog., 25, 257-264.
[Sanchez-Venegas 2009] Sanchez-Venegas, J.R.; Dinamarca, J.; Moraga, A.G.; Gidekel, M. Molecular characterization of a cDNA encoding Cu/Zn superoxide dismutase from Deschampsia antarctica and its expression regulated by cold and UV stresses (2009), BMC Res. Notes, 2, 198.
[Marchand 2009] Marchand, J.; Leignel, V.; Moreau, B.; Chenais, B. Characterization and sequence analysis of manganese superoxide dismutases from Brachyura (Crustacea: Decapoda): hydrothermal Bythograeidae versus littoral crabs (2009), Comp. Biochem. Physiol. B, 153, 191-199.
[Yao 2009] Yao, D.; Li, H.; Gou, Y.; Zhang, H.; Vlessidis, A.G.; Zhou, H.; Evmiridis, N.P.; Liu, Z. Betulinic acid-mediated inhibitory effect on hepatitis B virus by suppression of manganese superoxide dismutase expression (2009), FEBS J., 276, 2599-2614.
[Bao 2009] Bao, Y.; Li, L.; Wu, Q.; Zhang, G. Cloning, characterization, and expression analysis of extracellular copper/zinc superoxide dismutase gene from bay scallop Argopecten irradians (2009), Fish Shellfish Immunol., 27, 17-25.
[Lin 2009a] Lin, C.T.; Tseng, W.C.; Hsiao, N.W.; Chang, H.H.; Ken, C.F. Characterization, molecular modelling and developmental expression of zebrafish manganese superoxide dismutase (2009), Fish Shellfish Immunol., 27, 318-324.
[Park 2009] Park, H.; Ahn, I.Y.; Lee, J.K.; Shin, S.C.; Lee, J.; Choy, E.J. Molecular cloning, characterization, and the response of manganese superoxide dismutase from the Antarctic bivalve Laternula elliptica to PCB exposure (2009), Fish Shellfish Immunol., 27, 522-528.
[Lin 2009b] Lin, Y.C.; Lee, F.F.; Wu, C.L.; Chen, J.C. Molecular cloning and characterization of a cytosolic manganese superoxide dismutase (cytMnSOD) and mitochondrial manganese superoxide dismutase (mtMnSOD) from the kuruma shrimp Marsupenaeus japonicus (2009), Fish Shellfish Immunol., 28, 143-150.
[Nedeva 2009] Nedeva, T.; Dolashka-Angelova, P.; Moshtanska, V.; Voelter, W.; Petrova, V.; Kujumdzieva, A. Purification and partial characterization of Cu/Zn superoxide dismutase from Kluyveromyces marxianus yeast (2009), J. Chromatogr. B, 877, 3529-3536.
[Song 2009] Song, N.N.; Zheng, Y.; E, S.J.; Li, D.C. Cloning, expression, and characterization of thermostable manganese superoxide dismutase from Thermoascus aurantiacus var. levisporus (2009), J. Microbiol., 47, 123-130.
[Rumfeldt 2009] Rumfeldt, J.A.; Lepock, J.R.; Meiering, E.M. Unfolding and folding kinetics of amyotrophic lateral sclerosis-associated mutant Cu,Zn superoxide dismutases (2009), J. Mol. Biol., 385, 278-298.
[Kang 2008] Kang, J.M.; Cheun, H.I.; Kim, J.; Moon, S.U.; Park, S.J.; Kim, T.S.; Sohn, W.M.; Na, B.K. Identification and characterization of a mitochondrial iron-superoxide dismutase of Cryptosporidium parvum (2008), Parasitol. Res., 103, 787-795.
[Kochhar 2008] Kochhar, S.; Kochhar, V.K. Identification and characterization of a super-stable Cu-Zn SOD from leaves of turmeric (Curcuma longa L.) (2008), Planta, 228, 307-318.
[Merlino 2008] Merlino, A.; Russo Krauss, I.; Castellano, I.; De Vendittis, E.; Vergara, A.; Sica, F. Crystallization and preliminary X-ray diffraction studies of a psychrophilic iron superoxide dismutase from Pseudoalteromonas haloplanktis (2008), Protein Pept. Lett., 15, 415-418.
[Wakadkar 2010] Wakadkar, S.; Zhang, L.Q.; Li, D.C.; Haikarainen, T.; Dhavala, P.; Papageorgiou, A.C. Expression, purification and crystallization of Chaetomium thermophilum Cu,Zn superoxide dismutase (2010), Acta Crystallogr. Sect. F, 66, 1089-1092.
[Gazdag 2010] Gazdag, E.M.; Cirstea, I.C.; Breitling, R.; Lukes, J.; Blankenfeldt, W.; Alexandrov, K. Purification and crystallization of human Cu/Zn superoxide dismutase recombinantly produced in the protozoan Leishmania tarentolae (2010), Acta Crystallogr. Sect. F, 66, 871-877.
[Jevremovic 2010] Jevremovic, S.; Petric, M.; Zivkovic, S.; Trifunovic, M.; Subotic, A. Superoxide dismutase activity and isoenzyme profiles in bulbs of snakes head fritillary in response to cold treatment (2010), Arch. Biol. Sci., 62, 553-558.
[Li 2010a] Li, H.Y.; Zhao, Y.; Cao, Y.; Wang, W.N.; Zhao, D.Q. Purification and characterization of a superoxide dismutase from Panax ginseng (2010), Biomed. Chromatogr., 24, 1203-1207.
[Wu 2010] Wu, J.R.; Lin, Y.; Zheng, Z.Y.; Lin, C.C.; Zhan, X.B.; Shen, Y.Q. Improvement of the CuZn-superoxide dismutase enzyme activity and stability as a therapeutic agent by modification with polysialic acids (2010), Biotechnol. Lett., 32, 1939-1945.
[Zhang 2011] Zhang, L.Q.; Guo, F.X.; Xian, H.Q.; Wang, X.J.; Li, A.N.; Li, D.C. Expression of a novel thermostable Cu, Zn-superoxide dismutase from Chaetomium thermophilum in Pichia pastoris and its antioxidant properties (2011), Biotechnol. Lett., 33, 1127-1132.
[Wang 2011] Wang, Y.; Osatomi, K.; Nagatomo, Y.; Yoshida, A.; Hara, K. Purification, molecular cloning, and some properties of a manganese-containing superoxide dismutase from Japanese flounder (Paralichthys olivaceus) (2011), Comp. Biochem. Physiol. B, 158, 289-296.
[Xie 2010] Xie, X.; Ying, S.; Feng, M. Characterization of a new Cu/Zn-superoxide dismutase from Beauveria bassiana and two site-directed mutations crucial to its antioxidation activity without chaperon (2010), Enzyme Microb. Technol., 46, 217-222.
[Wawrzykowski 2011] Wawrzykowski, J.; Kankofer, M. Changes in activity during storage and characteristics of superoxide dismutase from hen eggs (Gallus gallus domesticus) (2011), Eur. Food Res. Technol., 232, 479-484.
[Nakamura 2011] Nakamura, T.; Torikai, K.; Uegaki, K.; Morita, J.; Machida, K.; Suzuki, A.; Kawata, Y. Crystal structure of the cambialistic superoxide dismutase from Aeropyrum pernix K1 - insights into the enzyme mechanism and stability (2011), FEBS J., 278, 598-609.
[Xu 2010] Xu, H.H.; Ma, H.; Hu, B.Q.; Lowrie, D.B.; Fan, X.Y.; Wen, C.G. Molecular cloning, identification and functional characterization of a novel intracellular Cu-Zn superoxide dismutase from the freshwater mussel Cristaria plicata (2010), Fish Shellfish Immunol., 29, 615-622.
[Inarrea 2011] Inarrea, P.; Casanova, A.; Alava, M.A.; Iturralde, M.; Cadenas, E. Melatonin and steroid hormones activate intermembrane Cu,Zn-superoxide dismutase by means of mitochondrial cytochrome P450 (2011), Free Radic. Biol. Med., 50, 1575-1581.
[Barnese 2010] Barnese, K.; Sheng, Y.; Stich, T.A.; Gralla, E.B.; Britt, R.D.; Cabelli, D.E.; Valentine, J.S. Investigation of the highly active manganese superoxide dismutase from Saccharomyces cerevisiae (2010), J. Am. Chem. Soc., 132, 12525-12527.
[Isarankura-Na-Ayudhya 2010] Isarankura-Na-Ayudhya, C.; Yainoy, S.; Tantimongcolwat, T.; Buelow, L.; Prachayasittikul, V. Engineering of a novel chimera of superoxide dismutase and Vitreoscilla hemoglobin for rapid detoxification of reactive oxygen species (2010), J. Biosci. Bioeng., 110, 633-637.
[McAtee 2010] McAtee, B.; Yager, J. Manganese superoxide dismutase: Effect of the ala16val polymorphism on protein, activity, and mRNA levels in human breast cancer cell lines and stably transfected mouse embryonic fibroblasts (2010), Mol. Cell. Biochem., 335, 107-118.
[Li 2010b] Li, A.H.; Na, B.K.; Ahn, S.K.; Cho, S.H.; Pak, J.H.; Park, Y.K.; Kim, T.S. Functional expression and characterization of a cytosolic copper/zinc-superoxide dismutase of Spirometra erinacei (2010), Parasitol. Res., 106, 627-635.
[Wu 2011] Wu, T.H.; Liao, M.H.; Kuo, W.Y.; Huang, C.H.; Hsieh, H.L.; Jinn, T.L. Characterization of copper/zinc and manganese superoxide dismutase in green bamboo (Bambusa oldhamii): Cloning, expression and regulation (2011), Plant Physiol. Biochem., 49, 195-200.
[Kardinahl 1996] Kardinahl, S.; Schmidt, C.L.; Petersen, A.; Schaefer, G. Isolation, characterization and crystallization of an iron-superoxide dismutase from the crenarchaeon Sulfolobus acidocaldarius (1996), FEMS Microbiol. Lett., 138, 65-70.
[Brioukhanov 2000] Brioukhanov, A.; Netrusov, A.; Sordel, M.; Thauer, R.K.; Shima, S. Protection of Methanosarcina barkeri against oxidative stress: identification and characterization of an iron superoxide dismutase (2000), Arch. Microbiol., 174, 213-216.
[Slutskaya 2012] Slutskaya, E.S.; Bezsudnova, E.Y.; Mardanov, A.V.; Safenkova, I.V.; Kleimenov, S.Y.; Chebotareva, N.A.; Gumerov, V.M.; Ravin, N.V.; Skryabin, K.G.; Popov, V.O. Iron-dependent superoxide dismutase from novel thermoacidophilic crenarchaeon Acidilobus saccharovorans: from gene to active enzyme (2012), Biochemistry (Moscow), 77, 1368-1376.
[Haikarainen 2014] Haikarainen, T.; Frioux, C.; Zhnag, L.Q.; Li, D.C.; Papageorgiou, A.C. Crystal structure and biochemical characterization of a manganese superoxide dismutase from Chaetomium thermophilum (2014), Biochim. Biophys. Acta, 1844, 422-429.
[Ou-Yang 2013] Ou-Yang, C.; Cai, F.; Gao, S.; Niu, B.; Wang, S.; Chen, F. Cloning, overexpression, purification, and characterization of a new iron superoxide dismutase from Jatropha curcas (2013), Biotechnol. Appl. Biochem., 59, 338-345.
[Madanala 2011] Madanala, R.; Gupta, V.; Deeba, F.; Upadhyay, S.K.; Pandey, V.; Singh, P.K.; Tuli, R. A highly stable Cu/Zn superoxide dismutase from Withania somnifera plant: gene cloning, expression and characterization of the recombinant protein (2011), Biotechnol. Lett., 33, 2057-2063.
[Anju 2013] Anju, A.; Jeswin, J.; Thomas, P.C.; Paulton, M.P.; Vijayan, K.K. Molecular cloning, characterization and expression analysis of cytoplasmic Cu/Zn-superoxide dismutase (SOD) from pearl oyster Pinctada fucata (2013), Fish Shellfish Immunol., 34, 946-950.
[Mahanty 2012] Mahanty, S.; Kaul, T.; Pandey, P.; Reddy, R.A.; Mallikarjuna, G.; Reddy, C.S.; Sopory, S.K.; Reddy, M.K. Biochemical and molecular analyses of copper-zinc superoxide dismutase from a C4 plant Pennisetum glaucum reveals an adaptive role in response to oxidative stress (2012), Gene, 505, 309-317.
[Colinet 2011] Colinet, D.; Cazes, D.; Belghazi, M.; Gatti, J.L.; Poirie, M. Extracellular superoxide dismutase in insects: characterization, function, and interspecific variation in parasitoid wasp venom (2011), J. Biol. Chem., 286, 40110-40121.
[Lee 2011] Lee, H.J.; Kwon, H.W.; Koh, J.U.; Lee, D.K.; Moon, J.Y.; Kong, K.H. An efficient method for the expression and reconstitution of thermostable Mn/Fe superoxide dismutase from Aeropyrum pernix K1 (2011), J. Microbiol. Biotechnol., 20, 727-731.
[Cho 2012] Cho, M.H.; Shin, Y.W.; Chun, J.H.; Hong, K.J.; Na, B.K.; Rhie, G.E.; Seong, B.L.; Yoo, C.K. Expression and characterization of an iron-containing superoxide dismutase from Burkholderia pseudomallei (2012), J. Microbiol., 50, 1029-1033.
[Gao 2012] Gao, X.; He, C.; Liu, H.; Li, H.; Zhu, D.; Cai, S.; Xia, Y.; Wang, Y.; Yu, Z. Intracellular Cu/Zn superoxide dismutase (Cu/Zn-SOD) from hard clam Meretrix meretrix: its cDNA cloning, mRNA expression and enzyme activity (2012), Mol. Biol. Rep., 39, 10713-10722.
[Wang 2013] Wang, F.; Wu, Q.; Zhang, Z.; Chen, S.; Zhou, R. Cloning, expression, and characterization of iron superoxide dismutase in Sonneratia alba, a highly salt tolerant mangrove tree (2013), Protein J., 32, 259-265.
[Chao 2013] Chao, O.Y.; Gao, S.; Cai, F.; Chung, T.W.; Wang, S.H.; Chen, F. Cloning, expression, and purification of a Cu/Zn superoxide dismutase from Jatropha curcas (2013), Z. Naturforsch. C, 68, 60-69.
[Li 2016a] Li, M.; Zhu, L.; Wang, W. Improving the thermostability and stress tolerance of an archaeon hyperthermophilic superoxide dismutase by fusion with a unique N-terminal domain (2016), Springerplus, 5, 241.
[Rojas-Contreras 2015] Rojas-Contreras, J.A.; de la Rosa, A.P.; De Leon-Rodriguez, A. Expression and characterization of a recombinant psychrophilic Cu/Zn superoxide dismutase from Deschampsia antarctica E. Desv. [Poaceae] (2015), Appl. Biochem. Biotechnol., 175, 3287-3296 .
[Montero-Moran 2015] Montero-Moran, G.M.; Sampedro, J.G.; Saab-Rincon, G.; Cervantes-Gonzalez, M.A.; Huerta-Ocampo, J.A.; De Leon-Rodriguez, A.; Barba de la Rosa, A.P. Biochemical and molecular characterization of a novel Cu/Zn superoxide dismutase from Amaranthus hypochondriacus L. an intrinsically disordered protein (2015), Appl. Biochem. Biotechnol., 176, 2328-2345 .
[Wang 2016a] Wang, W.; Xia, M.X.; Chen, J.; Yuan, R.; Deng, F.N.; Shen, F.F. Gene expression characteristics and regulation mechanisms of superoxide dismutase and its physiological roles in plants under stress (2016), Biochemistry (Moscow), 81, 465-480 .
[Smolik 2014] Smolik, A.C.; Bengez-Pudja, L.; Cheng, I.; Mascotti, D.P. Characterization of E. coli manganese superoxide dismutase binding to RNA and DNA (2014), Biochim. Biophys. Acta, 1844, 2251-2256 .
[Ben Khaled 2014] Ben Khaled, H.; Ktari, N.; Siala, R.; Hmidet, N.; Bayoudh, A.; Nasri, M.; Ghorbel, S. A heat-stable Cu/Zn superoxide dismutase from the viscera of sardinelle (Sardinella aurita) purification and biochemical characterization (2014), Biologia (Poland), 69, 1770-1776 .
[Lukas 2014] Lukas, T.J.; Schiltz, G.E.; Arrat, H.; Scheidt, K.; Siddique, T. Discovery of 1,3,4-oxidiazole scaffold compounds as inhibitors of superoxide dismutase expression (2014), Bioorg. Med. Chem. Lett., 24, 1532-1537 .
[Tuteja 2015] Tuteja, N.; Mishra, P.; Yadav, S.; Tajrishi, M.; Baral, S.; Sabat, S.C. Heterologous expression and biochemical characterization of a highly active and stable chloroplastic CuZn-superoxide dismutase from Pisum sativum (2015), BMC Biotechnol., 15, 3-3 .
[Brennan 2015] Brennan, R.E.; Kiss, K.; Baalman, R.; Samuel, J.E. Cloning, expression, and characterization of a Coxiella burnetii Cu/Zn superoxide dismutase (2015), BMC Microbiol., 15, 99 .
[Umasuthan 2014] Umasuthan, N.; Bathige, S.D.; Thulasitha, W.S.; Qiang, W.; Lim, B.S.; Lee, J. Characterization of rock bream (Oplegnathus fasciatus) cytosolic Cu/Zn superoxide dismutase in terms of molecular structure, genomic arrangement, stress-induced mRNA expression and antioxidant function (2014), Comp. Biochem. Physiol. B, 176, 18-33 .
[Call 2017] Call, J.A.; Donet, J.; Martin, K.S.; Sharma, A.K.; Chen, X.; Zhang, J.; Cai, J.; Galarreta, C.A.; Okutsu, M.; Du, Z.; Lira, V.A.; Zhang, M.; Mehrad, B.; Annex, B.H.; Klibanov, A.L.; Bowler, R.P.; Laubach, V.E.; Peirce, S.M.; Yan, Z. Muscle-derived extracellular superoxide dismutase inhibits endothelial activation and protects against multiple organ dysfunction syndrome in mice (2017), Free Radic. Biol. Med., 113, 212-223 .
[Longoni 2014] Longoni, S.S.; Marin, C.; Sanchez-Moreno, M. Excreted Leishmania peruviana and Leishmania amazonensis iron-superoxide dismutase purification specific antibody detection in Colombian patients with cutaneous leishmaniasis (2014), Free Radic. Biol. Med., 69, 26-34 .
[Abrashev 2016] Abrashev, R.; Feller, G.; Kostadinova, N.; Krumova, E.; Alexieva, Z.; Gerginova, M.; Spasova, B.; Miteva-Staleva, J.; Vassilev, S.; Angelova, M. Production, purification, and characterization of a novel cold-active superoxide dismutase from the Antarctic strain Aspergillus glaucus 363 (2016), Fungal Biol., 120, 679-689 .
[Rasheed 2014] Rasheed, Z.; Alzolibani, A.A.; Al-Shobaili, H.A.; Saif, G.B.; Al Robaee, A.A. Biochemical and immunological studies on erythrocytes superoxide dismutase modified by nitric oxide in patients with alopecia areata implications in alopecia patchy persistent and alopecia universalis (2014), Immunol. Lett., 160, 50-57 .
[Zeinali 2017] Zeinali, F.; Homaei, A.; Kamrani, E. Identification and kinetic characterization of a novel superoxide dismutase from Avicennia marina an antioxidant enzyme with unique features (2017), Int. J. Biol. Macromol., 105, 1556-1562 .
[Zeinali 2015] Zeinali, F.; Homaei, A.; Kamrani, E. Sources of marine superoxide dismutases characteristics and applications (2015), Int. J. Biol. Macromol., 79, 627-637 .
[Yang 2015] Yang, E.; Yi, S.; Bai, F.; Niu, D.; Zhong, J.; Wu, Q.; Chen, S.; Zhou, R.; Wang, F. Cloning, characterization and expression pattern analysis of a cytosolic copper/zinc superoxide dismutase (SaCSD1) in a highly salt tolerant mangrove (Sonneratia alba) (2015), Int. J. Mol. Sci., 17, E4 .
[Liu 2015] Liu, Y.C.; Lee, M.R.; Chen, C.J.; Lin, Y.C.; Ho, H.C. Purification of Cu/Zn superoxide dismutase from Piper betle leaf and its characterization in the oral cavity (2015), J. Agric. Food Chem., 63, 2225-2232 .
[Wang 2016b] Wang, Q.F.; Wang, Y.F.; Hou, Y.H.; Shi, Y.L.; Han, H.; Miao, M.; Wu, Y.Y.; Liu, Y.P.; Yue, X.N.; Li, Y.J. Cloning, expression and biochemical characterization of recombinant superoxide dismutase from Antarctic psychrophilic bacterium Pseudoalteromonas sp. ANT506 (2016), J. Basic Microbiol., 56, 753-761 .
[Kan 2017] Kan, G.; Wen, H.; Wang, X.; Zhou, T.; Shi, C. Cloning and characterization of iron-superoxide dismutase in Antarctic yeast strain Rhodotorula mucilaginosa AN5 (2017), J. Basic Microbiol., 57, 680-690 .
[Azadmanesh 2017] Azadmanesh, J.; Trickel, S.R.; Borgstahl, G.E.O. Substrate-analog binding and electrostatic surfaces of human manganese superoxide dismutase (2017), J. Struct. Biol., 199, 68-75 .
[Shrestha 2016] Shrestha, P.; Yun, J.H.; Kim, W.T.; Kim, T.Y.; Lee, W. Cloning, purification, and characterization of recombinant human extracellular superoxide dismutase in SF9 insect cells (2016), Mol. Cells, 39, 242-249 .
[Zeng 2015] Zeng, X.; Cheng, N.; Zheng, X.; Diao, Y.; Fang, G.; Jin, S.; Zhou, F.; Hu, Z. Molecular cloning and characterization of two manganese superoxide dismutases from Miscanthus x giganteus (2015), Plant Cell Rep., 34, 2137-2149 .
[Kumar 2014] Kumar, A.; Kaachra, A.; Bhardwaj, S.; Kumar, S. Copper, zinc superoxide dismutase of Curcuma aromatica is a kinetically stable protein (2014), Process Biochem., 49, 1288-1296 .
[Kumar 2016] Kumar, A.; Sharma, M.; Bhardwaj, P.; Vats, S.; Singh, D.; Kumar, S. Copper, zinc superoxide dismutase from Caragana jubata a thermostable enzyme that functions under a broad pH and temperature window (2016), Process Biochem., 51, 1434-1444 .
[Li 2016c] Li, H.; Feng, Z.; Sun, Y.; Ning, S.; Zhou, W.; Liu, A.; Pan, F.; Zhao, X.; Zhu, H.; Lu, J. Engineering a thermostable iron superoxide dismutase based on manganese superoxide dismutase from Thermus thermophilus (2016), Process Biochem., 51, 39-47 .
[Zhu 2014] Zhu, Y.; Wang, G.; Ni, H.; Xiao, A.; Cai, H. Cloning and characterization of a new manganese superoxide dismutase from deep-sea thermophile Geobacillus sp. EPT3 (2014), World J. Microbiol. Biotechnol., 30, 1347-1357 .
[Gu 2014] Gu, W.; Chen, J.; Hou, L.; Huang, Y.; Xia, S.; Meng, Q.; Wang, W. The superoxide dismutase from red claw crayfish, Cherax quadricarinatus molecular cloning and characterization analysis (2014), Zool. Sci., 31, 725-734 .